Pathway figure: Autophagy pathway
Paper: The interplay of microRNAs and transcription factors in autophagy regulation in nonalcoholic fatty liver disease. Yumi Kim, et al. Exp Mol Med. 2021 Apr;53(4):548-559. PMC8102505, F1
Candidate Homo sapiens genes, from OCR of the figure and alias matching: ATG12, ATG10, ATG7, AMBRA1, TRAF6, WIPI2, ATG3, BECN1, ATG14, ULK1, UVRAG, SQSTM1, ATG13, SNAP29, STX17

Caption: a When autophagy is induced by various stress factors, the Unc-51-like autophagy activating kinase (ULK) complex is activated and initiates autophagy. b Activated ULK triggers phosphatidylinositol 3-kinase complex III (VPS34) to form the phagophore at omegasomes. c The phagophore is elongated by two ubiquitin-like conjugation systems to form an autophagosome. The first system involves conjugation of autophagy-related protein (ATG)12 to ATG5 in a reaction that requires the E1-like enzyme ATG7 and E2-like enzyme ATG10. The second system involves the conjugation of C-type lectin 3 (LC3) to phosphatidylethanolamine (PE). d The mature autophagosome or amphisome binds a lysosome, and the autophagic cargo is degraded by acidic hydrolases in the lysosome and is recycled in the cell as nutrients.
